# Mas-related G protein-coupled receptor member D
KEGG ortholog K08392
Symbol: MRGPRD

Pathways:
- Renin-angiotensin system (map04614)

Functional classification:
- KEGG Orthology (KO) > Brite Hierarchies > Protein families: signaling and cellular processes > G protein-coupled receptors
- G protein-coupled receptors > Rhodopsin family > Others > Mas proto-oncogene and Mas-related (MRGs)

Genes in model organisms:
- Homo sapiens (human): MRGPRD
- Mus musculus (house mouse): Mrgprd
- Rattus norvegicus (rat): Mrgprd

References:
- Gembardt F et al. Angiotensin metabolites can stimulate receptors of the Mas-related genes family. Mol Cell Biochem 319:115-23 (2008) doi:10.1007/s11010-008-9884-4
